# Putative uroporphyrinogen-III C-methyltransferase (hemX, b3803, UniProt P09127); also called Urogen-III methylase, ORF X

Organism: Escherichia coli K-12 MG1655
Location: Cell inner membrane; Single-pass membrane protein
General function: Coenzyme transport and metabolism
Specific function: S-adenosyl-L-methionine + uroporphyrinogen III = S-adenosyl-L-homocysteine + precorrin-1

## Metabolites
Hydrogen ion; Precorrin 2; Precorrin-1; S-Adenosylhomocysteine; S-Adenosylmethionine; Uroporphyrin III; Uroporphyrinogen III

## References
PMID 3054815, PMID 9278503, PMID 1379743, PMID 16738553, PMID 9298646, PMID 3062586, PMID 16079137